EC 3.2.1.1: alpha-amylase (BRENDA) (part 46 of 48)

Purification (continued):
- partially by preparation of enzyme extract and heat treatment at 70°C for 20 min; Triticum aestivum [Zhang 2005]
- partially purified; Bacillus sp. (in: Bacteria) [Burhan 2003]
- partially purified from bacteria grown in the presence or in the absence of heavy metals; Anoxybacillus amylolyticus [Poli 2009]
- porcine salivary amylase 1 and 2: PSA1 and PSA2; Sus scrofa [Furuichi 1989]
- purified from green and kilned malt; Hordeum vulgare [Oudjeriouat 2003]
- Q-Sepharose column chromatography; Thermotoga maritima [Santa-Maria 2009]
- Q-Sepharose column chromatography and Sephacryl S-100 gel filtration; Saitozyma flava [de Barros 2009]
- recombinant ABA, diafiltration, Q-Sepharose; Bacillus sp. (in: Bacteria) [Tull 2001]
- recombinant alpha-amylase; Homo sapiens, Bacillus sp. (in: Bacteria), Geobacillus stearothermophilus [Ramasubbu 2004, Chang 2003, Suvd 2001]
- recombinant alpha-amylase, affinity chromatography on beta-cyclodextrin-Sepharose; Lactobacillus amylovorus [Rodriguez Sanoja 2000]
- recombinant alpha-amylase, Phenyl Sepharose, Q-Sepharose; Homo sapiens [Rydberg 2002]
- recombinant Amy1, affinity chromatography on cyclohepta-amylase substituted epoxy-Sepharose 6B; Hordeum vulgare [Wong 2002]
- recombinant AMY1-SBD fusion enzyme from Aspergillus niger strain AB4.1 by beta-cyclodextrin affinity chromatography; Hordeum vulgare [Juge 2006]
- recombinant AmyC from Escherichia coli; Thermotoga maritima [Ballschmiter 2006]
- recombinant enzyme; Bacillus sp. (in: Bacteria), Hordeum vulgare, uncultured organism [Ikawa 1998, Juge 1998, Yuk 2008, Vester 2015]
- recombinant enzyme 3.8fold from Saccharomyces cerevisiae by anion exchange chromatography and gel filtration to homogeneity; Saitozyma flava [Galdino 2011]
- recombinant enzyme expressed as inclusion bodies in Escherichia coli. The solubilization of the inclusion bodies is achieved by 90°C treatment for 3 min in Britton-Robinson buffer (0.04 M H3BO3, 0.04 M H3PO4, 0.04 M CH3COOH) at pH 10.5. The solubilized PFA is then diluted and subsequently purified by Phenyl Sepharose chromatography; Pyrococcus furiosus [Wang 2007]
- recombinant enzyme from Escherichia coli to homogeneity in 3 chromatographical steps; Klebsiella pneumoniae [Momma 2004]
- recombinant enzyme from Saccharomyces cerevisiae to homogeneity; Saccharomycopsis fibuligera [Hostinova 2010]
- recombinant extracellular enzyme 14.2fold from Escherichia coli strain BL21 (DE3) by hydrophobic interaction chromatography and gel filtration to homogeneity; Bacillus licheniformis [Roy 2015]
- recombinant extracellular enzyme expressed from Yarrowia lipolytica strain P01g 10.8fold by ultrafiltration, anion exchange chromatography, and gel filtration; Thermobifida fusca [Yang 2010b]
- recombinant extracellular His-tagged mutant enzyme Gs4j-amyA from Escherichia coli strain BL21(DE3) by ammonium sulfate fractionation and nickel affinity chromatography; Geobacillus sp. 4j [Jiang 2015]
- recombinant His-tagged chimeric acidic alpha-amylase Ba-Gt-amy from Escherichia coli strain BL21(DE3) by nickel affinity chromatography; Geobacillus thermoleovorans, Bacillus acidicola [Parashar 2016]
- recombinant His-tagged chimeric mutant enzyme AmyP-Cr from Escherichia coli by nickel affinity chromatography; Cryptococcus sp. S-2 [Peng 2018]
- recombinant His-tagged chimeric wild-type and mutant mutant enzymes from Escherichia coli by nickel affinity chromatography; uncultured bacterium [Peng 2018]
- recombinant His-tagged enzyme 8.2fold from Escherichia coli strain BL21T1R(DE3) by affinity chromatography; Bacillus sp. dsh19-1 [Dou 2018]
- recombinant His-tagged enzyme from Escherichia coli strain BL21(DE3) by nickel affinity chromatography; Paenibacillus sp. SSG-1 [Xu 2018]
- recombinant His-tagged enzyme from Escherichia coli strain BL21(DE3) by nickel affinity chromatography SH3; Exiguobacterium sp. [Emampour 2015]
- recombinant His-tagged enzyme from Escherichia coli strain M15 by nickel affinity chromatography and gel filtration; Anoxybacillus sp. GXS-BL [Liao 2019]
- recombinant His-tagged enzyme lacking the native signal peptide 7fold from Escherichia coli strain BL21(DE3) by nickel affinity chromatography; Pseudoalteromonas sp. 2-3 [Sanchez 2019]
- recombinant His-tagged wild-type and mutant enzymes from Escherichia coli strain M15 by nickel affinity chromatography; Bacillus sp. (in: Bacteria) [Chi 2010]
- recombinant His6-tagged enzyme 88.9fold from Escherichia coli strain MC1061 by nickel affinity chromatography; Bifidobacterium longum [Lee 2016]
- recombinant His6-tagged enzyme from Escherichia coli strain BL21(DE3) by nickel affinity chromatography and dialysis; Arthrobacter agilis [Kim 2017]
- recombinant His6-tagged enzyme from Escherichia coli strain BL21-CodonPlus (DE3)-RP by nickel affinity chromatography and ultrafiltration; Ruminococcus bromii [Jung 2019]
- recombinant His6-tagged enzyme lacking the signal peptide from Escherichia coli strain BL21 Star (DE3) by nickel affinity chromatography; Callosobruchus chinensis [Channale 2016]
- recombinant PFTA 32.6fold from Escherichia coli; Pyrococcus furiosus [Yang 2004]
- recombinant protein; Geobacillus stearothermophilus, Haliotis discus discus [Khemakhem 2009, Nikapitiya 2009]
- recombinant protein, expression and purification carried out using a Bac-To-Bac Baculovirus Expression System; Homo sapiens [Gyemant 2009]
- recombinant solubilized and refolded His6-tagged enzyme lacking the signal peptide from Escherichia coli strain BL21 Star (DE3) by nickel affinity chromatography; Tribolium castaneum [Channale 2016]
- recombinant soluble intein fusion protein partially from Escherichia coli strain BL21(DE3) by heat treatment at 75°C, cleavage of intein fusion protein; Pyrococcus woesei [Grzybowska 2004]
- recombinant wild-type and mutant enzyme L134R/S320A; Bacillus subtilis [Liu 2008a]
- recombinant wild-type and mutant enzymes from Pichia pastoris strain GS115 by beta-cyclodextrin affinity chromatography; Hordeum vulgare [Bak-Jensen 2004]
- recombinant wild-type and mutant His-tagged enzymes from Escherichia coli strain BL21(DE3) by nickel affinity chromatography, to homogeneity; uncultured bacterium [Yang 2016]
- seeds of Sorghum bicolor; Sorghum bicolor [Sai Kumar 2009]
- separation of three native isozymes from the infective juvenile of the nematode, purification of isozyme alpha-amylase I 74fold to homogeneity, by two steps of ion exchange chromatography and gel filtration; Heterorhabditis bacteriophora [Mohamed 2004]
- separation of two native isozymes RBSA-1 and BSA-2 from strain IFO 3108 by gel filtration; Bacillus subtilis [Mitsuiki 2005]
- Sephacryl S-100; Saitozyma flava [Wanderley 2004]
- Sephadex G10 matrix gel filtration; Anabaena sp. [Reyes-Sosa 2010]
- solubilized recombinant enzyme 138fold from Escherichia coli by cation exchange chromatography; Bacillus licheniformis [Rashid 2010]
- strain NCIB 6364; Bacillus licheniformis [Morgan 1981]
- TEAE-cellulose column chromatography, carboxymethyl-cellulose column chromatography, and Sephacryl S-200 gel filtration; Citrus sinensis [Mohamed 2010]
- thermoseparating polymer aqueous two-phase system; Methanocaldococcus jannaschii [Li 2004]
- three distinct amylolytically active protein forms; Dioscorea dumetorum [Emiola 1980]
- three enzyme forms: Amyl I, Amyl II and Amyl III; Aspergillus awamori [Anindyawati 1998]
- TSKgel BioAssist Q column chromatography, gel filtration; Sus scrofa [Narita 2009]
- ultrafiltration, DEAE-5PW, Phenyl-5PW; Mus musculus [Kato 2001]
- ultrafiltration, hydroxyapatite column chromatography, and Macro Prep High S support column chromatography; Geobacillus sp. [Dheeran 2010]
- ultrafiltration, Sephadex G-75 gel filtration and Sepharose Mono Q column chromatography; Bacillus mojavensis [Hmidet 2010]
- wild-type and mutants H222D, H222E, H222Q, W177V, Y178V, and F179V; Thermotoga maritima MSB8 [Damian-Almazo 2008]
- wild-type, and recombinant mutants L134R, S320A, and L134R/S320A; Bacillus licheniformis [Liu 2008b]

Renaturation:
- acid-denatured enzyme is able to regain the intact structure by neutralization, irreversible denaturation after exposure to an alkaline pH , denaturation under high pressure, reduced enzyme in 8 M urea or 6 M guanidine hydrochloride is completely denatured to a randomly coiled state, Ca2+ has a profound effect on the renaturation process; Aspergillus oryzae [Takagi 1971]
- denaturation under high pressure, enzyme denatured by 8 M urea can refold to regain its activity. Rate and extent of reactivation increases in the presence of various other proteins, bovine serum albumin is most effective; Bacillus subtilis [Takagi 1971]
- heat denaturation is irreversible; Pyrococcus furiosus [Laderman 1993]
- recombinant His6-tagged enzyme lacking the signal peptide from Escherichia coli strain BL21 Star (DE3) inclusion bodies using solubilization of the enzyme protein in denaturing buffer containing 20 mM Tris, pH 8.5, 8 M urea, 100 mM NaCl, 1 mM 2-mercaptoethanol, followed by a on-column refolding method; Tribolium castaneum [Channale 2016]
- solubilization of recombinant enzyme from inclusion bodies after expression in Escherichia coli without the use of denaturing agents, extraction by resuspending in 50 mmol/l sodium acetate, pH 5.0, containing 20% v/v glycerol followed by stirring at 40°C for 3-4 h, and subsequent centrifugation; Bacillus licheniformis [Rashid 2010]
- the enzyme can be unfolded completely by incubating for 4 h with 4 M guanidine HCl or for 12 h with 8 M urea in 0.05 M acetate buffer, pH 4.8, 13.6. mM Ca2+. 0.05 M HEPES buffer, pH 7.0 with 13.6 mM Ca2+ required incubation with 5 M guanidine HCl for 4 h to completely unfold the enzyme. The enzyme refolds on diluting 25 times with HEPES buffer containing 15 mM dithiothreitol, resulting in the recovery of ca. 85% of the activity. The refolded enzyme regains secondary and tertiary structure similar to the native enzyme. Refolding experiments with the acetate buffer do not yield active enzyme. alpha-Amlyase is more resistant to unfolding at pH 7.0 in comparison to unfolding at pH 4.8. The enzyme shows significant unfolding at 27°C, at urea concentrations below 9 M, pH 7.0; Sorghum bicolor [Sai Kumar 2009]

Application:
- cold-active alpha-amylase from mutant Microbacterium foliorum strain GA2 can be profitably used in detergents for laundry and automatic dishwashing to degrade the residues of starchy foods; Microbacterium foliorum [Roohi 2018]
- the enzyme is highly efficient in removing starch stains from the cotton cloth; Laceyella sacchari [Shukla 2015]
- the purified alpha-amylase is successfully utilized for the improvement of antioxidant potential of wheat; Aspergillus oryzae [Bhanja Dey 2015]
- agriculture (possilbe target in mite control); Dermatophagoides farinae, Tyroborus lini, Tyrophagus putrescentiae, Aleuroglyphus ovatus, Acarus siro, Chortoglyphus arcuatus, Carpoglyphus lactis, Caloglyphus redickorzevi, Lepidoglyphus destructor [Erban 2009]
- analysis (comparison of glycolytic and chitinolytic enzyme activities between desert and oasis flies of Phlebotomus papatasi to evaluate potential differences in susceptibility to infection with Leishmania major); Phlebotomus papatasi [Jacobson 2007]
- analysis (the alpha-amylase from Anoxybacillus amylolyticus could be used in a sensitive method to detect very low concentrations of heavy metals); Anoxybacillus amylolyticus [Poli 2009]
- biofuel production (the recombinant enzyme can be utilized for bioethanol production from jackfruit seed starch); Bacillus licheniformis [Roy 2015]
- biotechnology (coexpressed in a construct in Corynebacterium glutamicum, combined with Escherichia coli K-12 lysine decarboxylase for an one-step production of cadaverine, from soluble starch and the yield of cadaverine is 23.4 mM after 21 h. Construction of the Escherichia coli-Corynebacterium glutamicum shuttle vector, producing lysine decarboxylase under the control of the high constitutive expression promotor, and transformed this vector into Corynebaterium glutamicum. The engineered Corynebacterium glutamicum expresses both lysine decarboxlase and alpha-amylase, which retains their activity); Streptococcus equinus [Tateno 2009]
- biotechnology (improvement of the thermal stability of alpha-amylase by combinatorial coevolving-site saturation mutagenesis (CCSM), in which the functionally correlated variation sites of proteins are chosen as the hotspot sites to construct focused mutant libraries. Method leads to identification of beneficial mutation sites, and enhances the thermal stability of wild-type alpha-amylase Amy7C by 8°C); Bacillus subtilis [Wang 2012]
- biotechnology (the thermotolerant, glucose tolerant maltooligosaccharide-forming alpha-amylase is potent for biotechnological application); Fusicoccum sp. [Champreda 2007]
- brewing (important industrial enzyme in brewing and alcohol production); Pyrococcus furiosus [Yang 2006]
- detergent (AmyUS100DELTAIG is designed to improve the thermostability of the thermoactive and thermostable maltohexaose forming alpha-amylase produced in Geobacillus stearothermophilus sp. US100, AmyUS100); Geobacillus stearothermophilus [Khemakhem 2009]
- energy production (design of a bioanode that directly utilizes starch as a fuel in an enzymatic biofuel cell. The enzymatic fuel cell is based on three enzymes (alpha-amylase, glucoamylase and glucose oxidase). The carbon paste electrode containing these three enzymes and tetrathiafulvalene can both saccharize and oxidize starchy biomass. In cyclic voltammetry, catalytic currents are successfully observed with both glucose and starchy white rice used as a substrate. A membraneless white rice/O2 biofuel cell is assembled and the electrochemical performance is evaluated. The three enzyme based electrode is used as a bioanode and an immobilized bilirubin oxidase (derived from Myrothecium verrucaria) electrode is used as a biocathode. The biofuel cell deliveres an open circuit voltage of 0.522 V and power density of up to 0.099 mW/cm); Streptococcus equinus [Yamamoto 2013]
- food industry (important industrial enzyme in brewing and alcohol production); Pyrococcus furiosus [Yang 2006]
- food industry (starch has a protective effect on thermal stability of honey amylase. Therefore, it might be critical to process or control the amylase in honey before incorporation into starch-containing foods to aid in the preservation of starch functionality); Apis mellifera [Babacan 2007]
- food industry (the maltooligosaccharide forming endo-alpha-amylase is useful in bread making as an antistaling agent and it can be produced economically using low-cost sugarcane bagasse); Bacillus subtilis [Nagarajan 2006]
- industry (application of the recombinant enzyme from Thermomyces dupontii expressed in Pichia pastoris in maltose syrup production); Thermomyces dupontii [Wang 2019]
- industry (could be useful in industrial operations such as brewing and food processing, due to their activity at low and high temperatures); Eisenia fetida [Ueda 2008]
- industry (possible applications of the immobilized alpha-amylase in the starch processing industry); Laceyella sacchari [Shukla 2016]
- industry (the alkaphilic nature of the enzyme with its stability is a interesting feature for possible industrial application); Streptomyces gulbargensis [Syed 2009]
- industry (the high cumulative activity and seven successive reuses obtained at liquefaction temperature render the covalently bound thermostable enzyme to calcium alginate matrix, a promising candidate for use in industrial starch hydrolysis process); Bacillus licheniformis [Tee 2009]
- industry (thermal stability of the wild-type and mutant enzymes fulfill the stability requirements for industrial processes); Thermotoga maritima MSB8 [Damian-Almazo 2008]
- medicine (the enzyme is a possible target for treatment of diabetes type 2); Sus scrofa [Funke 2005]
- medicine (the inhibition of alpha-amylase can significantly reduce the post-prandial increase of blood glucose and therefore can be an important strategy in the management of blood glucose level in type 2 diabetic and borderline patients); Homo sapiens [Tundis 2010]
- nutrition (potentially useful in bread making as antistaling agent, economic production using low-cost sugarcane bagasse possible); Bacillus subtilis [Cho 2007]

References:
[Takagi 1971] Takagi, T.; Toda, H.; Isemura, T. Bacterial and mold amylases (1971), The Enzymes, 3rd Ed. (Boyer, P. D. , ed. ), 5, 235-271.
[Furuichi 1989] Furuichi, Y.; Takahashi, T. Purification and characterization of porcine salivary amylase (1989), Agric. Biol. Chem., 53, 293-294.
[Morgan 1981] Morgan, F.J.; Priest, F.G. Characterization of a thermostable alpha-amylase from Bacillus licheniformis NCIB 6343 (1981), J. Appl. Bacteriol., 50, 107-114.
[Emiola 1980] Emiola, L.O. Multiple components of alpha-amylase in germinating tubers of a yam, Dioscorea dumetorum (1980), J. Biochem., 87, 289-295.
[Laderman 1993] Laderman, K.A.; Davis, B.R.; Krutzsch, H.C.; Lewis, M.S.; Griko, Y.V.; Privalov, P.L.; Anfinsen, C.B. The purification and characterization of an extremely thermostable alpha-amylase from the hyperthermophilic archaebacterium Pyrococcus furiosus (1993), J. Biol. Chem., 268, 24394-24401.
[Anindyawati 1998] Anindyawati, T.; Melliawati, R.; Ito, K.; Iizuka, M.; Minamiura, N. Three Different Types of ?-Amylases from Aspergillus awamori KT-11: Their Purifications, Properties, and Specificities. (1998), Biosci. Biotechnol. Biochem., 62, 1351-1357.
[Ikawa 1998] Ikawa, K.; Araki, H.; Tsujino, Y.; Hayashi, Y.; Igarashi, K.; Hatada, Y.; Hagihara, H.; Ozawa, T.; Ozaki, K.; Kobayashi, T.; Ito, S. Hyperexpression of the gene for a Bacillus alpha-amylase in Bacillus subtilis cells: enzymatic properties and crystallization of the recombinant enzyme (1998), Biosci. Biotechnol. Biochem., 62, 1720-1725.
[Juge 1998] Juge, N.; Svensson, B.; Williamson, G. Secretion, purification, and characterisation of barley alpha-amylase produced by heterologous gene expression in Aspergillus niger (1998), Appl. Microbiol. Biotechnol., 49, 385-392.
[Rodriguez Sanoja 2000] Rodriguez Sanoja, R.; Morlon-Guyot, J.; Jore, J.; Pintado, J.; Juge, N.; Guyot, J.P. Comparative characterization of complete and truncated forms of Lactobacillus amylovorus alpha-amylase and role of the C-terminal direct repeats in raw-starch binding (2000), Appl. Environ. Microbiol., 66, 3350-3356.
[Ramasubbu 2004] Ramasubbu, N.; Sundar, K.; Ragunath, C.; Rafi, M.M. Structural studies of a Phe256Trp mutant of human salivary alpha-amylase: implications for the role of a conserved water molecule in enzyme activity (2004), Arch. Biochem. Biophys., 421, 115-124.
[Rydberg 2002] Rydberg, E.H.; Li, C.; Maurus, R.; Overall, C.M.; Brayer, G.D.; Withers, S.G. Mechanistic analyses of catalysis in human pancreatic alpha-amylase: detailed kinetic and structural studies of mutants of three conserved carboxylic acids (2002), Biochemistry, 41, 4492-4502.
[Oudjeriouat 2003] Oudjeriouat, N.; Moreau, Y.; Santimone, M.; Svensson, B.; Marchis-Mouren, G.; Desseaux, V. On the mechanism of alpha-amylase (2003), Eur. J. Biochem., 270, 3871-3879.
[Chang 2003] Chang, C.T.; Lo, H.F.; Chi, M.C.; Yao, C.Y.; Hsu, W.H.; Lin, L.L. Identification of essential histidine residues in a recombinant alpha-amylase of thermophilic and alkalophilic Bacillus sp. strain TS-23 (2003), Extremophiles, 7, 505-509.
[Wanderley 2004] Wanderley, K.J.; Torres, F.A.; Moraes, L.M.; Ulhoa, C.J. Biochemical characterization of alpha-amylase from the yeast Cryptococcus flavus (2004), FEMS Microbiol. Lett., 231, 165-169.
[Suvd 2001] Suvd, D.; Fujimoto, Z.; Takase, K.; Matsumura, M.; Mizuno, H. Crystal structure of Bacillus stearothermophilus alpha-amylase: possible factors determining the thermostability (2001), J. Biochem., 129, 461-468.
[Wong 2002] Wong, D.W.S.; Batt, S.B.; Robertson, G.H. Characterization of active barley alpha-amylase 1 expressed and secreted by Saccharomyces cerevisiae (2002), J. Protein Chem., 20, 619-623.
[Burhan 2003] Burhan, A.; Nisa, U.; Gokhan, C.; Omer, C.; Ashabil, A.; Osman, G. Enzymatic properties of a novel thermostable, thermophilic, alkaline and chelator-resistant amylase from an alkaliphilic Bacillus sp. isolate ANT-6 (2003), Proc. Biochem., 38, 1397-1403.
[Tull 2001] Tull, D.; Gottschalk, T.E.; Svendsen, I.; Kramhoft, B.; Phillipson, B.A.; Bisgard-Frantzen, H.; Olsen, O.; Svensson, B. Extensive N-glycosylation reduces the thermal stability of a recombinant alkalophilic Bacillus alpha-amylase produced in Pichia pastoris (2001), Protein Expr. Purif., 21, 13-23.
[Kato 2001] Kato, S.; Ishibashi, M.; Tatsuda, D.; Tokunaga, H.; Tokunaga, M. Efficient expression, purification and characterization of mouse salivary alpha-amylase secreted from methylotrophic yeast, Pichia pastoris (2001), Yeast, 18, 643-655.
[Momma 2004] Momma, M.; Fujimoto, Z. Expression, crystallization and preliminary X-ray crystallographic studies of Klebsiella pneumoniae maltohexaose-producing alpha-amylase (2004), Acta Crystallogr. Sect. D, 60, 2352-2354.
[Yang 2004] Yang, S.J.; Lee, H.S.; Park, C.S.; Kim, Y.R.; Moon, T.W.; Park, K.H. Enzymatic analysis of an amylolytic enzyme from the hyperthermophilic archaeon Pyrococcus furiosus reveals its novel catalytic properties as both an alpha-amylase and a cyclodextrin-hydrolyzing enzyme (2004), Appl. Environ. Microbiol., 70, 5988-5995.
[Ballschmiter 2006] Ballschmiter, M.; Fuetterer, O.; Liebl, W. Identification and characterization of a novel intracellular alkaline alpha-amylase from the hyperthermophilic bacterium Thermotoga maritima MSB8 (2006), Appl. Environ. Microbiol., 72, 2206-2211.
[Juge 2006] Juge, N.; Nohr, J.; Le Gal-Coeffet, M.F.; Kramhoft, B.; Furniss, C.S.; Planchot, V.; Archer, D.B.; Williamson, G.; Svensson, B. The activity of barley alpha-amylase on starch granules is enhanced by fusion of a starch binding domain from Aspergillus niger glucoamylase (2006), Biochim. Biophys. Acta, 1764, 275-284.
[Mohamed 2004] Mohamed, M.A. Purification and characterization of alpha-amylase from the infective juveniles of the nematode Heterorhabditis bacteriophora (2004), Comp. Biochem. Physiol. B, 139, 1-9.
[Mitsuiki 2005] Mitsuiki, S.; Mukae, K.; Sakai, M.; Goto, M.; Hayashida, S.; Furukawa, K. Comparative characterization of raw starch hydrolyzing a-amylases from various Bacillus strains (2005), Enzyme Microb. Technol., 37, 410-416.
[Bak-Jensen 2004] Bak-Jensen, K.S.; Andre, G.; Gottschalk, T.E.; Paes, G.; Tran, V.; Svensson, B. Tyrosine 105 and threonine 212 at outermost substrate binding subsites -6 and +4 control substrate specificity, oligosaccharide cleavage patterns, and multiple binding modes of barley alpha-amylase 1 (2004), J. Biol. Chem., 279, 10093-10102.
[Grzybowska 2004] Grzybowska, B.; Szweda, P.; Synowiecki, J. Cloning of the thermostable alpha-amylase gene from Pyrococcus woesei in Escherichia coli: isolation and some properties of the enzyme (2004), Mol. Biotechnol., 26, 101-110.
[Funke 2005] Funke, I.; Melzig, M.F. Effect of different phenolic compounds on alpha-amylase activity: screening by microplate-reader based kinetic assay (2005), Pharmazie, 60, 796-797.
[Zhang 2005] Zhang, H.; Shen, W.B.; Zhang, W.; Xu, L.L. A rapid response of beta-amylase to nitric oxide but not gibberellin in wheat seeds during the early stage of germination (2005), Planta, 220, 708-716.
[Nagarajan 2006] Nagarajan, D.R.; Rajagopalan, G.; Krishnan, C. Purification and characterization of a maltooligosaccharide-forming alpha-amylase from a new Bacillus subtilis KCC103 (2006), Appl. Microbiol. Biotechnol., 73, 591-597.
[Liu 2008a] Liu, Y.H.; Lu, F.P.; Li, Y.; Yin, X.B.; Wang, Y.; Gao, C. Characterisation of mutagenised acid-resistant alpha-amylase expressed in Bacillus subtilis WB600 (2008), Appl. Microbiol. Biotechnol., 78, 85-94.
[Champreda 2007] Champreda, V.; Kanokratana, P.; Sriprang, R.; Tanapongpipat, S.; Eurwilaichitr, L. Purification, biochemical characterization, and gene cloning of a new extracellular thermotolerant and glucose tolerant maltooligosaccharide-forming alpha-amylase from an endophytic ascomycete Fusicoccum sp. BCC4124 (2007), Biosci. Biotechnol. Biochem., 71, 2010-2020.
[Jacobson 2007] Jacobson, R.L.; Studentsky, L.; Schlein, Y. Glycolytic and chitinolytic activities of Phlebotomus papatasi (Diptera: Psychodidae) from diverse ecological habitats (2007), Folia Parasitol., 54, 301-309.
[Babacan 2007] Babacan, S.; Rand, A.G. Characterization of honey amylase (2007), J. Food Sci., 72, C050-C055.
[Wang 2007] Wang, L.; Zhou, Q.; Chen, H.; Chu, Z.; Lu, J.; Zhang, Y.; Yang, S. Efficient solubilization, purification of recombinant extracellular alpha-amylase from Pyrococcus furiosus expressed as inclusion bodies in Escherichia coli (2007), J. Ind. Microbiol. Biotechnol., 34, 187-192.
[Cho 2007] Cho, M.H.; Park, S.E.; Lee, M.H.; Ha, S.J.; Kim, H.Y.; Kim, M.J.; Lee, S.J.; Madsen, S.M.; Park, C.S. Extracellular secretion of a maltogenic amylase from Lactobacillus gasseri ATCC33323 in Lactococcus lactis MG1363 and its application on the production of branched maltooligosaccharides (2007), J. Microbiol. Biotechnol., 17, 1521-1526.
[Damian-Almazo 2008] Damian-Almazo, J.Y.; Moreno, A.; Lopez-Munguia, A.; Soberon, X.; Gonzalez-Munoz, F.; Saab-Rincon, G. Enhancement of the alcoholytic activity of alpha-amylase AmyA from Thermotoga maritima MSB8 (DSM 3109) by site-directed mutagenesis (2008), Appl. Environ. Microbiol., 74, 5168-5177.
[Liu 2008b] Liu, Y.H.; Lu, F.P.; Li, Y.; Wang, J.L.; Gao, C. Acid stabilization of Bacillus licheniformis alpha amylase through introduction of mutations (2008), Appl. Microbiol. Biotechnol., 80, 795-803.
[Tateno 2009] Tateno, T.; Okada, Y.; Tsuchidate, T.; Tanaka, T.; Fukuda, H.; Kondo, A. Direct production of cadaverine from soluble starch using Corynebacterium glutamicum coexpressing alpha-amylase and lysine decarboxylase (2009), Appl. Microbiol. Biotechnol., 82, 115-121.
[Gyemant 2009] Gyemant, G.; Zajacz, A.; Becsi, B.; Ragunath, C.; Ramasubbu, N.; Erdodi, F.; Batta, G.; Kandra, L. Evidence for pentagalloyl glucose binding to human salivary alpha-amylase through aromatic amino acid residues (2009), Biochim. Biophys. Acta, 1794, 291-296.
[Sai Kumar 2009] Sai Kumar, R.S.; Singh, S.A.; Rao, A.G. Conformational stability of alpha-amylase from malted sorghum (Sorghum bicolor): reversible unfolding by denaturants (2009), Biochimie, 91, 548-557.
[Khemakhem 2009] Khemakhem, B.; Ali, M.B.; Aghajari, N.; Juy, M.; Haser, R.; Bejar, S. Engineering of the alpha-amylase from Geobacillus stearothermophilus US100 for detergent incorporation (2009), Biotechnol. Bioeng., 102, 380-389.
[Tee 2009] Tee, B.L.; Kaletunc, G. Immobilization of a thermostable alpha-amylase by covalent binding to an alginate matrix increases high temperature usability (2009), Biotechnol. Prog., 25, 436-445.
[Ueda 2008] Ueda, M.; Asano, T.; Nakazawa, M.; Miyatake, K.; Inouye, K. Purification and characterization of novel raw-starch-digesting and cold-adapted alpha-amylases from Eisenia foetida (2008), Comp. Biochem. Physiol. B, 150, 125-130.
[Nikapitiya 2009] Nikapitiya, C.; Oh, C.; Whang, I.; Kim, C.G.; Lee, Y.H.; Kim, S.J.; Lee, J. Molecular characterization, gene expression analysis and biochemical properties of alpha-amylase from the disk abalone, Haliotis discus discus (2009), Comp. Biochem. Physiol. B, 152, 271-281.
[Syed 2009] Syed, D.G.; Agasar, D.; Pandey, A. Production and partial purification of alpha-amylase from a novel isolate Streptomyces gulbargensis (2009), J. Ind. Microbiol. Biotechnol., 36, 189-194.
[Yuk 2008] Yuk, J.B.; Choi, S.H.; Lee, T.H.; Jang, M.U.; Park, J.M.; Yi, A.R.; Svensson, B.; Kim, T.J. Effects of calcium ion concentration on starch hydrolysis of barley alpha-amylase isozymes (2008), J. Microbiol. Biotechnol., 18, 730-734.
[Poli 2009] Poli, A.; Salerno, A.; Laezza, G.; di Donato, P.; Dumontet, S.; Nicolaus, B. Heavy metal resistance of some thermophiles: potential use of alpha-amylase from Anoxybacillus amylolyticus as a microbial enzymatic bioassay (2009), Res. Microbiol., 160, 99-106.
[Mohamed 2010] Mohamed, S.A.; Drees, E.A.; El-Badry, M.O.; Fahmy, A.S. Biochemical properties of alpha-amylase from peel of Citrus sinensis cv. Abosora (2010), Appl. Biochem. Biotechnol., 160, 2054-2065.
[Hmidet 2010] Hmidet, N.; Maalej, H.; Haddar, A.; Nasri, M. A Novel alpha-amylase from Bacillus mojavensis A21: Purification and biochemical characterization (2010), Appl. Biochem. Biotechnol., 162, 1018-1030.
[Reyes-Sosa 2010] Reyes-Sosa, F.M.; Molina-Heredia, F.P.; De la Rosa, M.A. A novel alpha-amylase from the cyanobacterium Nostoc sp. PCC 7119 (2010), Appl. Microbiol. Biotechnol., 86, 131-141.
[Dheeran 2010] Dheeran, P.; Kumar, S.; Jaiswal, Y.K.; Adhikari, D.K. Characterization of hyperthermostable alpha-amylase from Geobacillus sp. IIPTN (2010), Appl. Microbiol. Biotechnol., 86, 1857-1866.
[Santa-Maria 2009] Santa-Maria, M.C.; Chou, C.J.; Yencho, G.C.; Haigler, C.H.; Thompson, W.F.; Kelly, R.M.; Sosinski, B. Plant cell calcium-rich environment enhances thermostability of recombinantly produced alpha-amylase from the hyperthermophilic bacterium Thermotoga maritima (2009), Biotechnol. Bioeng., 104, 947-956.
[de Barros 2009] de Barros, M.C.; do Nascimento Silva, R.; Ramada, M.H.; Galdino, A.S.; de Moraes, L.M.; Torres, F.A.; Ulhoa, C.J. The influence of N-glycosylation on biochemical properties of Amy1, an alpha-amylase from the yeast Cryptococcus flavus (2009), Carbohydr. Res., 344, 1682-1686.
[Narita 2009] Narita, Y.; Inouye, K. Kinetic analysis and mechanism on the inhibition of chlorogenic acid and its components against porcine pancreas alpha-amylase isozymes I and II (2009), J. Agric. Food Chem., 57, 9218-9225.
[Tundis 2010] Tundis, R.; Loizzo, M.R.; Menichini, F. Natural products as alpha-amylase and alpha-glucosidase inhibitors and their hypoglycaemic potential in the treatment of diabetes: an update (2010), Mini Rev. Med. Chem., 10, 315-331.
[Erban 2009] Erban, T.; Erbanova, M.; Nesvorna, M.; Hubert, J. The importance of starch and sucrose digestion in nutritive biology of synanthropic acaridid mites: alpha-amylases and alpha-glucosidases are suitable targets for inhibitor-based strategies of mite control (2009), Arch. Insect Biochem. Physiol., 71, 139-158.
[Galdino 2011] Galdino, A.S.; Silva, R.N.; Lottermann, M.T.; Alvares, A.C.; de Moraes, L.M.; Torres, F.A.; de Freitas, S.M.; Ulhoa, C.J. Biochemical and structural characterization of Amy1: an alpha-amylase from Cryptococcus flavus expressed in Saccharomyces cerevisiae (2011), Enzyme Res., 2011, 157294.
[Rashid 2010] Rashid, N.; Ahmed, N.; Saleem Haider, M.; Haque, I. Effective solubilization and single-step purification of Bacillus licheniformis alpha-amylase from insoluble aggregates (2010), Folia Microbiol. (Praha), 55, 133-136.
[Chi 2010] Chi, M.C.; Chen, Y.H.; Wu, T.J.; Lo, H.F.; Lin, L.L. Engineering of a truncated alpha-amylase of Bacillus sp. strain TS-23 for the simultaneous improvement of thermal and oxidative stabilities (2010), J. Biosci. Bioeng., 109, 531-538.
[Yang 2010b] Yang, C.H.; Huang, Y.C.; Chen, C.Y.; Wen, C.Y. Heterologous expression of Thermobifida fusca thermostable alpha-amylase in Yarrowia lipolytica and its application in boiling stable resistant sago starch preparation (2010), J. Ind. Microbiol. Biotechnol., 37, 953-960.
[Hostinova 2010] Hostinova, E.; Janecek, S.; Gasperik, J. Gene sequence, bioinformatics and enzymatic characterization of alpha-amylase from Saccharomycopsis fibuligera KZ (2010), Protein J., 29, 355-364.
[Yang 2006] Yang, Z.Q.; Li, Y.N. Zhang, Z.F.; Wang, Y.; Shen, G.F. Expression of the gene coding for a thermostable alpha-amylase from Pyrococcus furious in Chiamydomonas reinhardtii chloroplast (2006), Sheng Wu Gong Cheng Xue Bao, 22, 545-549.
[Li 2004] Li, M.; Peeples, T.L. Purification of hyperthermophilic archaeal amylolytic enzyme (MJA1) using thermoseparating aqueous two-phase systems (2004), J. Chromatogr. B, 807, 69-74.
[Vester 2015] Vester, J.; Glaring, M.; Stougaard, P. An exceptionally cold-adapted alpha-amylase from a metagenomic library of a cold and alkaline environment (2015), Appl. Microbiol. Biotechnol., 99, 717-727.
[Wang 2012] Wang, C.; Huang, R.; He, B.; Du, Q. Improving the thermostability of alpha-amylase by combinatorial coevolving-site saturation mutagenesis (2012), BMC Bioinformatics, 13, 263.
[Yamamoto 2013] Yamamoto, K.; Matsumoto, T.; Shimada, S.; Tanaka, T.; Kondo, A. Starchy biomass-powered enzymatic biofuel cell based on amylases and glucose oxidase multi-immobilized bioanode (2013), New Biotechnol., 30, 531-535 .
[Kim 2017] Kim, S.M.; Park, H.; Choi, J.I. Cloning and characterization of cold-adapted alpha-amylase from antarctic Arthrobacter agilis (2017), Appl. Biochem. Biotechnol., 181, 1048-1059 .
[Peng 2018] Peng, H.; Li, R.; Li, F.; Zhai, L.; Zhang, X.; Xiao, Y.; Gao, Y. Extensive hydrolysis of raw rice starch by a chimeric alpha-amylase engineered with alpha-amylase (AmyP) and a starch-binding domain from Cryptococcus sp. S-2 (2018), Appl. Microbiol. Biotechnol., 102, 743-750 .
[Bhanja Dey 2015] Bhanja Dey, T.; Banerjee, R. Purification, biochemical characterization and application of alpha-amylase produced by Aspergillus oryzae IFO-30103 (2015), Biocatal. Agricult. Biotechnol., 4, 83-90 .
[Dou 2018] Dou, S.; Chi, N.; Zhou, X.; Zhang, Q.; Pang, F.; Xiu, Z. Molecular cloning, expression, and biochemical characterization of a novel cold-active alpha-amylase from Bacillus sp. dsh19-1 (2018), Extremophiles, 22, 739-749 .
[Channale 2016] Channale, S.M.; Bhide, A.J.; Yadav, Y.; Kashyap, G.; Pawar, P.K.; Maheshwari, V.L.; Ramasamy, S.; Giri, A.P. Characterization of two coleopteran alpha-amylases and molecular insights into their differential inhibition by synthetic alpha-amylase inhibitor, acarbose (2016), Insect Biochem. Mol. Biol., 74, 1-11 .
[Wang 2019] Wang, Y.C.; Zhao, N.; Ma, J.W.; Liu, J.; Yan, Q.J.; Jiang, Z.Q. High-level expression of a novel alpha-amylase from Thermomyces dupontii in Pichia pastoris and its application in maltose syrup production (2019), Int. J. Biol. Macromol., 127, 683-692 .
[Jung 2019] Jung, J.H.; An, Y.K.; Son, S.Y.; Jeong, S.Y.; Seo, D.H.; Kim, M.K.; Park, C.S. Characterization of a novel extracellular alpha-amylase from Ruminococcus bromii ATCC 27255 with neopullulanase-like activity (2019), Int. J. Biol. Macromol., 130, 605-614 .
[Shukla 2016] Shukla, R.J.; Singh, S.P. Structural and catalytic properties of immobilized alpha-amylase from Laceyella sacchari TSI-2 (2016), Int. J. Biol. Macromol., 85, 208-216 .
[Lee 2016] Lee, H.W.; Jeon, H.Y.; Choi, H.J.; Kim, N.R.; Choung, W.J.; Koo, Y.S.; Ko, D.S.; You, S.; Shim, J.H. Characterization and application of BiLA, a psychrophilic alpha-amylase from Bifidobacterium longum (2016), J. Agric. Food Chem., 64, 2709-2718 .
[Roy 2015] Roy, J.K.; Manhar, A.K.; Nath, D.; Mandal, M.; Mukherjee, A.K. Cloning and extracellular expression of a raw starch digesting alpha-amylase (Blamy-I) and its application in bioethanol production from a non-conventional source of starch (2015), J. Basic Microbiol., 55, 1287-1298 .
[Roohi 2018] Roohi, A.; Kuddus, M. Strain improvement studies on Microbacterium foliorum GA2 for production of alpha-amylase in solid state fermentation Biochemical characteristics and wash performance analysis at low temperatures (2018), J. Gen. Appl. Microbiol., 63, 347-354 .
[Parashar 2016] Parashar, D.; Satyanarayana, T. A chimeric alpha-amylase engineered from Bacillus acidicola and Geobacillus thermoleovorans with improved thermostability and catalytic efficiency (2016), J. Ind. Microbiol. Biotechnol., 43, 473-484 .
[Emampour 2015] Emampour, M.; Noghabi, K.; Zahiri, H. Molecular cloning and biochemical characterization of a novel cold-adapted alpha-amylase with multiple extremozyme characteristics (2015), J. Mol. Catal. B, 111, 79-86 .
[Yang 2016] Yang, J.; Li, L.; Xiao, Y.; Li, J.; Long, L.; Wang, F.; Zhang, S. Identification and thermoadaptation engineering of thermostability conferring residue of deep sea bacterial alpha-amylase AMY121 (2016), J. Mol. Catal. B, 126, 56-63 .
[Shukla 2015] Shukla, R.; Singh, S. Characteristics and thermodynamics of alpha-amylase from thermophilic actinobacterium, Laceyella sacchari TSI-2 (2015), Process Biochem., 50, 2128-2136 .
[Jiang 2015] Jiang, T.; Cai, M.; Huang, M.; He, H.; Lu, J.; Zhou, X.; Zhang, Y. Characterization of a thermostable raw-starch hydrolyzing alpha-amylase from deep-sea thermophile Geobacillus sp. (2015), Protein Expr. Purif., 114, 15-22 .
[Xu 2018] Xu, Q.; Cao, Y.; Li, X.; Liu, L.; Qin, S.; Wang, Y.; Cao, Y.; Xu, H.; Qiao, D. Purification and characterization of a novel intracellular alpha-amylase with a wide variety of substrates hydrolysis and transglycosylation activity from Paenibacillus sp. SSG-1 (2018), Protein Expr. Purif., 144, 62-70 .
[Sanchez 2019] Sanchez, A.C.; Ravanal, M.C.; Andrews, B.A.; Asenjo, J.A. Heterologous expression and biochemical characterization of a novel cold-active alpha-amylase from the Antarctic bacteria Pseudoalteromonas sp. 2-3 (2019), Protein Expr. Purif., 155, 78-85 .
[Liao 2019] Liao, S.M.; Liang, G.; Zhu, J.; Lu, B.; Peng, L.X.; Wang, Q.Y.; Wei, Y.T.; Zhou, G.P.; Huang, R.B. Influence of calcium ions on the thermal characteristics of alpha-amylase from thermophilic Anoxybacillus sp. GXS-BL (2019), Protein Pept. Lett., 26, 148-157 .